Reaction: S-adenosyl-L-homocysteine + H(+) + an N6-methyladenine in DNA = S-adenosyl-L-methionine + DNA-Adenines
Mass and charge balanced.
Compounds:
- S-adenosyl-L-homocysteine (MNXM1102167; chebi:57856), C14H20N6O5S, charge 0, SMILES NC1=NC=NC2=C1N=CN2[C@@H]1O[C@H](CSCC[C@H]([NH3+])C(=O)[O-])[C@@H](O)[C@H]1O
- H(+) (MNXM1; mnx:PROTON), H, charge 1, SMILES [H+]
- an N6-methyladenine in DNA (MNXM731690; metacycM:DNA-Containing-N6-Methyladenine), C11H13N5O9P2*2, charge -2, SMILES [*]OP(=O)([O-])OC[C@H]1O[C@@H](N2C=NC3=C(NC)N=CN=C32)C[C@@H]1OP(=O)([O-])O[*]
- S-adenosyl-L-methionine (MNXM1363767; chebi:59789), C15H23N6O5S, charge 1, SMILES C[S+](CC[C@H]([NH3+])C(=O)[O-])C[C@H]1O[C@@H](N2C=NC3=C2N=CN=C3N)[C@H](O)[C@@H]1O
- DNA-Adenines (MNXM511574; seedM:cpd26887), C10H11N5O9P2*2, charge -2, SMILES [*]OP(=O)([O-])OC[C@H]1O[C@@H](N2C=NC3=C(N)N=CN=C32)C[C@@H]1OP(=O)([O-])O[*]

The same reaction in each source database:
- ModelSEED: S-Adenosyl-L-methionine + DNA-Adenines = S-Adenosyl-homocysteine + H+ + DNA-6-Methyl-Amino-Purines

Names: restriction-modification system; 2.1.1.72-RXN.c; modification methylase; site-specific DNA-methyltransferase (adenine-specific)
EC numbers: 2.1.1.72 (site-specific DNA-methyltransferase (adenine-specific))
Source identifiers: ModelSEED rxn17434
MetaNetX MNXR174019
